Suppression, Constitutive androstane receptor, NR1I3 leads to Activation, LXR
Key event relationship 476, AOP-Wiki
Upstream event: Suppression, Constitutive androstane receptor, NR1I3
Downstream event: Activation, LXR

Part of:
- NR1I3 (CAR) suppression leading to hepatic steatosis (AOP 58)